Published model iPP668: Fatty Acid Degradation
Organism: an organism that the file does not name
32 reactions.
The model file names no subsystems; reactions are grouped by the subsystem or pathway that their identifiers have in BiGG, VMH, KEGG or MetaCyc, so a group may be only a fragment of its pathway.

1. Acyl CoA oxidase  decanoyl CoA   peroxisomal
   dcacoa + o2 => dc2coa + h2o2  (glyoxysome)

2. 3 hydroxyacyl CoA dehydratase  3 hydroxydecanoyl CoA   peroxisomal, EC 4.2.1.17, 4.2.1.74
   3hdcoa <=> dc2coa + h2o  (glyoxysome)

3. Acyl CoA oxidase  dodecanoyl CoA   peroxisomal
   ddcacoa + o2 => dd2coa + h2o2  (glyoxysome)

4. 3 hydroxyacyl CoA dehydratase  3 hydroxydodecanoyl CoA   peroxisomal, EC 4.2.1.17, 4.2.1.74
   3hddcoa <=> dd2coa + h2o  (glyoxysome)

5. Acyl CpA oxidase  tetradecanoyl CoA   peroxisomal
   o2 + tdcoa => h2o2 + td2coa  (glyoxysome)

6. 3 hydroxyacyl CoA dehydratase  3 hydroxytetradecanoyl CoA   peroxisomal, EC 4.2.1.17, 4.2.1.74
   3htdcoa <=> h2o + td2coa  (glyoxysome)

7. Acyl CoA oxidase  hexacanoyl CoA   peroxisomal
   hexccoa + o2 => h2o2 + hxc2coa  (glyoxysome)

8. 3 hydroxyacyl CoA dehydratase  3 hydroxyhexacosyl CoA   peroxisomal, EC 4.2.1.17
   h2o + hxc2coa <=> 3hxccoa  (glyoxysome)

9. 3 hydroxyacyl CoA dehydrogenase  3 oxohexacosyl CoA   peroxisomal, EC 1.1.1.35
   3hxccoa + nad <=> 3ohxccoa + h + nadh  (glyoxysome)

10. Fatty acid  CoA ligase  tetradecanoate
   atp + coa + ttdca <=> amp + ppi + tdcoa  (cytoplasm)

11. Fatty acid oxidation
   6 coa + 6 h2o + 6 nad + nadph + 6 o2 + tdecoa => 7 accoa + 6 h2o2 + 5 h + 6 nadh + nadp  (glyoxysome)

12. Fatty acid oxidation
   6 coa + 6 h2o + 6 nad + 5 o2 + tdecoa => 7 accoa + 5 h2o2 + 6 h + 6 nadh  (glyoxysome)

13. Fatty acid oxidation
   7 coa + 7 h2o + hdcoa + 7 nad + nadph + 7 o2 => 8 accoa + 7 h2o2 + 6 h + 7 nadh + nadp  (glyoxysome)

14. Fatty acid oxidation
   7 coa + 7 h2o + hdcoa + 7 nad + 6 o2 => 8 accoa + 6 h2o2 + 7 h + 7 nadh  (glyoxysome)

15. Fatty acid oxidation
   8 coa + 8 h2o + 8 nad + nadph + 8 o2 + odecoa => 9 accoa + 8 h2o2 + 7 h + 8 nadh + nadp  (glyoxysome)

16. Fatty acid oxidation
   8 coa + 8 h2o + 8 nad + 7 o2 + odecoa => 9 accoa + 7 h2o2 + 8 h + 8 nadh  (glyoxysome)

17. Fatty acid oxidation  tetradecansoyl CoA   peroxisomal
   3 coa + 3 h2o + 3 nad + 3 o2 + ttccoa => 3 accoa + 3 h2o2 + 3 h + 3 nadh + stcoa  (glyoxysome)

18. Acyl CoA oxidase  octadecanoyl CoA   peroxisomal
   o2 + stcoa => h2o2 + od2coa  (glyoxysome)

19. 3 hydroxyacyl CoA dehydratase  3 hydroxyoctadecanoyl CoA   peroxisomal, EC 4.2.1.134, 4.2.1.17
   3hodcoa <=> h2o + od2coa  (glyoxysome)

20. Peroxisomal acyl CoA thioesterase, EC 3.1.2.2
   h2o + stcoa => coa + h + ocdca  (glyoxysome)

21. Fatty acid oxidation  octanoyl CoA   peroxisomal
   3 coa + 3 h2o + 3 nad + 3 o2 + occoa => 4 accoa + 3 h2o2 + 3 h + 3 nadh  (glyoxysome)

22. 3 hydroxyacyl CoA dehydrogenase  3 oxodecanoyl CoA   peroxisomal, EC 1.1.1.211, 1.1.1.35
   3odcoa + h + nadh <=> 3hdcoa + nad  (glyoxysome)

23. 3 hydroxyacyl CoA dehydrogenase  3 oxodecanoyl CoA   peroxisomal, EC 1.1.1.211, 1.1.1.35
   3oddcoa + h + nadh <=> 3hddcoa + nad  (glyoxysome)

24. 3 Hydroxyacyl CoA dehydrogenase  3 oxotetradecanoyl CoA   peroxisomal, EC 1.1.1.211, 1.1.1.35
   3otdcoa + h + nadh <=> 3htdcoa + nad  (glyoxysome)

25. 3 hydroxyacyl CoA dehydrogenase  3 oxohexadecanoyl CoA   peroxisomal, EC 1.1.1.211, 1.1.1.35
   3ohdcoa + h + nadh <=> 3hhdcoa + nad  (glyoxysome)

26. 3 hydroxyacyl CoA dehydratase  3 hydroxyhexadecanoyl CoA   peroxisomal, EC 4.2.1.17, 4.2.1.74
   3hhdcoa <=> h2o + hdd2coa  (glyoxysome)

27. 3 hydroxyacyl CoA dehydrogenase  3 oxooctadecanoyl CoA   peroxisomal, EC 1.1.1.35
   3ohodcoa + h + nadh <=> 3hodcoa + nad  (glyoxysome)

28. Peroxisomal acyl CoA thioesterase, EC 3.1.2.2
   dcacoa + h2o => coa + dca + h  (glyoxysome)

29. Peroxisomal acyl CoA thioesterase, EC 3.1.2.2
   ddcacoa + h2o => coa + ddca + h  (glyoxysome)

30. Peroxisomal acyl CoA thioesterase
   h2o + ttccoa => coa + h + ttc  (glyoxysome)

31. Peroxisomal acyl CoA thioesterase, EC 3.1.2.2
   h2o + tdcoa => coa + h + ttdca  (glyoxysome)

32. Peroxisomal acyl CoA thioesterase
   h2o + occoa => coa + h + octa  (glyoxysome)